Engulfment and cell motility protein 3 (gene ELMO3, UniProt Q96BJ8, HMDBP11498, locus 16q22.1)

Organism: Homo sapiens
Location: Cytoplasm
General function: Involved in binding
Specific function: Involved in cytoskeletal rearrangements required for phagocytosis of apoptotic cells and cell motility. Acts in assocation with DOCK1 and CRK. Was initially proposed to be required in complex with DOCK1 to activate Rac Rho small GTPases. May enhance the guanine nucleotide exchange factor (GEF) activity of DOCK1
Domains: ELMO_CED12 (PF04727)

Associated metabolites:
Guanosine triphosphate; Guanosine diphosphate; Guanosine monophosphate

Gene Ontology:
Component: non-membrane-bounded organelle; intracellular non-membrane-bounded organelle; organelle; cytoskeleton
Process: cellular membrane organization; phagocytosis; membrane invagination; endocytosis; cellular process

References:
PMID 14702039, PMID 15489334, PMID 15616553, PMID 19534553